CellML model, repository ModelEngineering/ExplorerSB: A Kinetic Model of the Cyclin E/Cdk2 Developmental Timer in Xenopus laevis embryos

Publication: PMID 12914904

This CellML version of the model has been checked in OpenCell and the model runs to replicate the results in the original published paper. This model uses the initial conditions that recreate the results in figure 6. The model runs in COR but the duration of the model simulation is too long for the results to be properly displayed in COR. The units have been checked and they are consistent.
ABSTRACT: Early cell cycles of Xenopus laevis embryos are characterized by rapid oscillations in the activity of two cyclin-dependent kinases. Cdk1 activity peaks at mitosis, driven by periodic degradation of cyclins A and B. In contrast, Cdk2 activity oscillates twice per cell cycle, despite a constant level of its partner, cyclin E. Cyclin E degrades at a fixed time after fertilization, normally corresponding to the midblastula transition. Based on published data and new experiments, we constructed a mathematical model in which: (1) oscillations in Cdk2 activity depend upon changes in phosphorylation, (2) Cdk2 participates in a negative feedback loop with the inhibitory kinase Wee1; (3) cyclin E is cooperatively removed from the oscillatory system; and (4) removed cyclin E is degraded by a pathway activated by cyclin E/Cdk2 itself. The model's predictions about embryos injected with Xic1, a stoichiometric inhibitor of cyclin E/Cdk2, were experimentally validated.
The original paper reference is cited below:
A kinetic model of the cyclin E/Cdk2 developmental timer in Xenopus laevis embryos, Andrea Ciliberto, Matthew J. Petrus, John J. Tyson, and Jill C. Sible, 2003, Biophysical Chemistry , 104, 573-589. PubMed ID: 12914904

Component Cdk2_CycE
  values: Cdk2_CycE = 0.06
  d(Cdk2_CycE)/dtime = k25A * PCdk2_CycE + koff * Cdk2_CycErem + kdissoc * Xic_Cdk2_CycE - (kwee * Wee1_a * Cdk2_CycE + kon * phi * Cdk2_CycE + kassoc * Xic * Cdk2_CycE)
Component PCdk2_CycE
  values: PCdk2_CycE = 0.94
  d(PCdk2_CycE)/dtime = kwee * Wee1_a * Cdk2_CycE + koff * PCdk2_CycErem + kdissoc * Xic_PCdk2_CycE - (k25A * PCdk2_CycE + kon * phi * PCdk2_CycE + kassoc * Xic * PCdk2_CycE)
Component Wee1_a
  values: Wee1_a = 1.02, Jwact = 0.01, Jwinact = 0.01, Wee1_total = 8, kwact = 0.75 first order rate constant, kwinact = 1.5 first order rate constant
  d(Wee1_a)/dtime = kwact * (Wee1_total - Wee1_a) / (Jwact + Wee1_total - Wee1_a) - kwinact * Kin_a * Wee1_a / (Jwinact + Wee1_a)
Component Kin_a
  values: Kin_a = 0.6, Jiact = 0.01, Jiinact = 0.01, kiact = 0.15 first order rate constant, kiinact = 0.6 first order rate constant
  d(Kin_a)/dtime = kiact * (1 - Kin_a) / (Jiact + 1 - Kin_a) - kiinact * Cdk2_CycE * Kin_a / (Jiinact + Kin_a)
Component Cdk2_CycErem
  values: Cdk2_CycErem = 0
  d(Cdk2_CycErem)/dtime = kon * phi * Cdk2_CycE + kxdeg * Xic_Cdk2_CycErem + kdissoc * Xic_Cdk2_CycErem - (koff * Cdk2_CycErem + kedeg * Deg_a * Cdk2_CycErem + kassoc * Xic * Cdk2_CycErem)
Component PCdk2_CycErem
  values: PCdk2_CycErem = 0
  d(PCdk2_CycErem)/dtime = kon * phi * PCdk2_CycE + kxdeg * Xic_PCdk2_CycErem + kdissoc * Xic_PCdk2_CycErem - (koff * PCdk2_CycErem + kedeg * Deg_a * PCdk2_CycErem + kassoc * Xic * PCdk2_CycErem)
Component Deg_a
  values: Deg_a = 0, kdact = 0.023 first order rate constant, theta = 0.3
  d(Deg_a)/dtime = kdact * Heav
  x = Cdk2_CycErem - theta
  Heav = {0 if x < 0; otherwise 1}
Component Xic
  values: Xic = 3
  d(Xic)/dtime = kdissoc * (Xic_Cdk2_CycE + Xic_PCdk2_CycE + Xic_Cdk2_CycErem + Xic_PCdk2_CycErem) - kassoc * Xic * (Cdk2_CycE + PCdk2_CycE + Cdk2_CycErem + PCdk2_CycErem)
Component Xic_Cdk2_CycE
  values: Xic_Cdk2_CycE = 0
  d(Xic_Cdk2_CycE)/dtime = kassoc * Xic * Cdk2_CycE + koff * Xic_Cdk2_CycErem + k25A * Xic_PCdk2_CycE - (kdissoc * Xic_Cdk2_CycE + kon * phi * Xic_Cdk2_CycE + kwee * Wee1_a * Xic_Cdk2_CycE)
Component Xic_PCdk2_CycE
  values: Xic_PCdk2_CycE = 0
  d(Xic_PCdk2_CycE)/dtime = kassoc * Xic * PCdk2_CycE + koff * Xic_PCdk2_CycErem + kwee * Wee1_a * Xic_Cdk2_CycE - (kdissoc * Xic_PCdk2_CycE + kon * phi * Xic_PCdk2_CycE + k25A * Xic_PCdk2_CycE)
Component Xic_Cdk2_CycErem
  values: Xic_Cdk2_CycErem = 0
  d(Xic_Cdk2_CycErem)/dtime = kassoc * Xic * Cdk2_CycErem + kon * phi * Xic_Cdk2_CycE - (kdissoc * Xic_Cdk2_CycErem + koff * Xic_Cdk2_CycErem + kedeg * Deg_a * Xic_Cdk2_CycErem + kxdeg * Xic_Cdk2_CycErem)
Component Xic_PCdk2_CycErem
  values: Xic_PCdk2_CycErem = 0
  d(Xic_PCdk2_CycErem)/dtime = kassoc * Xic * PCdk2_CycErem + kon * phi * Xic_PCdk2_CycE - (kdissoc * Xic_PCdk2_CycErem + koff * Xic_PCdk2_CycErem + kedeg * Deg * Xic_PCdk2_CycErem + kxdeg * Xic_PCdk2_CycErem)
Component Xicrem
  values: Xicrem = 0
  d(Xicrem)/dtime = kedeg * Deg_a * Xic_Cdk2_CycErem + kedeg * Deg_a * Xic_PCdk2_CycErem - kxdeg * Xicrem
Component Cyc_total
  Cyc_total = Xic_PCdk2_CycE + Xic_Cdk2_CycE + Xic_PCdk2_CycErem + Xic_Cdk2_CycErem + PCdk2_CycErem + Cdk2_CycErem + Cdk2_CycE + PCdk2_CycE
Component Xic_total
  Xic_total = (Xic + Xic_PCdk2_CycE + Xic_Cdk2_CycE + Xic_PCdk2_CycErem + Xic_Cdk2_CycErem + Xicrem) / 3
Component kinetic_parameters
  values: kwee = 1.5 first order rate constant, k25A = 0.1 first order rate constant, kon = 0.02 first order rate constant, koff = 0.0001 first order rate constant, kassoc = 0.1 first order rate constant, kdissoc = 0.001 first order rate constant, kedeg = 0.017 first order rate constant, kxdeg = 0.01 first order rate constant, Deg = 0, epsilon = 0.001, n = 4, L = 0.4
  phi = (epsilon + pool^n) / (L^n + pool^n)
  pool = Cdk2_CycErem + PCdk2_CycErem + Xic_Cdk2_CycErem + Xic_PCdk2_CycErem